# DasR regulon

Organism: Nakamurella multipartita DSM 44233
Source: RegPrecise 3
Regulator type: Transcription factor
Regulation mode: repressor
Size: 5 genes in 2 operons
Method: comparative genomics reconstruction; positions are relative to the first gene's start codon

Regulated operons:
Operon nagE-Namu_0959-nagB-nagA
  Sites: ATTGGTCTATGCCAAT at -169 (score 5.4); GTTGGTCTATACCAAT at -140 (score 5.5)
  nagE (Namu_0958): PTS system, N-acetylglucosamine-specific IIB component (EC 2.7.1.69) / PTS system, N-acetylglucosamine-specific IIC component (EC 2.7.1.69)
  Namu_0959: hypothetical protein
  nagB (Namu_0960): Glucosamine-6-phosphate deaminase (EC 3.5.99.6)
  nagA (Namu_0961): N-acetylglucosamine-6-phosphate deacetylase (EC 3.5.1.25)
Operon dasR
  Site: ATTGGCGTAGACCATT at -47 (score 4.9)
  dasR (Namu_0953): Transcriptional regulator of N-Acetylglucosamine utilization, GntR family

Biological process: N-acetylglucosamine utilization
Effector: Glucosamine-6-phosphate
Regulator family: GntR/Others
Regulator locus tag: Namu_0953
Regulog: DasR - Frankineae/Propionibacterineae/Pseudonocardiaceae
